Telomerase Inhibition Decreases Alpha-Fetoprotein Expression and Secretion by Hepatocellular Carcinoma Cell Lines: In Vitro and In Vivo Study
Telomerase Inhibition Decreases Alpha-Fetoprotein Expression and Secretion by Hepatocellular Carcinoma Cell Lines: In Vitro and In Vivo Study. Roula Tahtouh, et al. PLoS One. 2015;10(3):e0119512. PMC4379025, Fig 12

Our study demonstrates that the inhibition of telomerase, PKC and the PI3k/Akt/mTOR/STAT3 signaling pathway leads to decreases in AFP expression and secretion. In contrast, the inhibition of the MAPK/ERK pathway did not show any effect. However, the combination of a telomerase inhibitor with other pathway inhibitors (see section) presented an additive effect with costunolide. The mechanism underlying the action of telomerase remains unclear. The modulation of AFP by telomerase may be either through the PI3k/Akt/mTOR/STAT3 signaling pathway or through an independent pathway. Further investigations are needed to elucidate the modulation of AFP by telomerase.

Possible Homo sapiens genes, matched automatically to the figure's text: AFP, MTOR, STAT3
